Olfr382 (MGI:MGI:3030216)
Organism: Mus musculus
Type: Gene Ontology causal activity model

Annotated activities:
- Or1e23 acts causally upstream of or within G protein-coupled receptor signaling pathway [sequence alignment: PMID 14611657]
- Or1e23 acts causally upstream of or within sensory perception of smell [sequence alignment: PMID 14611657]
- Or1e23 has olfactory receptor activity [sequence alignment: PMID 14611657]
Other statements:
- Or1e23 (located in membrane) [sequence alignment: PMID 14611657]